Organism: Pseudomonas aeruginosa PAO1
Location: Cytoplasmic
General function: arginine catabolic process, biosynthetic process
Specific function: transaminase activity, pyridoxal phosphate binding, catalytic activity

Reactions
L-arginine + pyruvate <=> 5-guanidino-2-oxo-pentanoate + L-alanine
L-aspartate + 2-oxoglutarate <=> oxaloacetate + L-glutamate

Gene Ontology
Function: transaminase activity; pyridoxal phosphate binding; catalytic activity
Process: arginine catabolic process; biosynthetic process

Protein: Arginine:Pyruvate Transaminas, AruH ASPAT (aruH, PA4976); also called aruH